4-hydroxy-2-nonenal
Rattus norvegicus, Comparative Toxicogenomics Database, MeSH C027576

4-hydroxy-2-nonenal results in increased expression of mRNA:
- Atf4, Bbc3, Ddit3, Gadd45a, Hmox1, Hspa5, Ppp1r15a, Trib3 (PMID 24291486)
- Gsta1, Gsta4 (PMID 9799558)
- Mmp2 (PMID 18805481)

4-hydroxy-2-nonenal results in increased expression of protein:
- Atf4, Ddit3, Gclc, Hmox1, Hspa5, Nfe2l2 (PMID 24291486)
- Bax (PMID 21187080)
- Gsta4 (PMID 9799558)
- Gstp1 (PMID 11600134)
- Nfe2l1 (PMID 16195535)

4-hydroxy-2-nonenal results in increased phosphorylation of protein:
- Eif2s1, Mapk1, Mapk3 (PMID 24291486)
- Eif4ebp1 (PMID 9890986)
- Rps6kb1 (PMID 19289642)

4-hydroxy-2-nonenal binds to protein:
- Hsp90aa1, Hsp90ab1 (PMID 21749116)
- Acta1 (PMID 15886073)
- Stk11 (PMID 19289642)

4-hydroxy-2-nonenal results in decreased expression of protein:
- Drd2, Gstp1 (PMID 20570720)
- Eef2 (PMID 16469450)
- Stk11 (PMID 19289642)

4-hydroxy-2-nonenal results in increased activity of protein:
- Casp3 (PMID 16337876)
- Casp9 (PMID 21187080)
- Trpa1 (PMID 17684094)

4-hydroxy-2-nonenal results in increased secretion of protein:
- Calca, Tac1 (PMID 17684094)

4-hydroxy-2-nonenal results in increased expression of protein modified form:
- Atf6 (PMID 24291486)

4-hydroxy-2-nonenal results in decreased expression of mRNA:
- Bdnf (PMID 16337876)

4-hydroxy-2-nonenal affects the localization of protein:
- Cycs (PMID 21187080)

4-hydroxy-2-nonenal affects the metabolism of protein:
- P4hb (PMID 16097806)

4-hydroxy-2-nonenal results in decreased activity of protein:
- Stk11 (PMID 19289642)

4-hydroxy-2-nonenal results in decreased expression of protein modified form:
- Stk11 (PMID 19289642)

4-hydroxy-2-nonenal results in increased splicing of mRNA:
- Xbp1 (PMID 24291486)

Interactions in context:
- ABCC2 protein affects the export of 4-hydroxy-2-nonenal metabolite (PMID 12623073)
- [AKR1B8 protein co-treated with NADP] affects the reduction of 4-hydroxy-2-nonenal (PMID 18845131)
- AKT1 protein affects the reaction [4-hydroxy-2-nonenal results in increased expression of MMP2 protein] (PMID 18805481)
- AKT1 protein affects the susceptibility to 4-hydroxy-2-nonenal (PMID 18805481)
- ALDH3A1 protein affects the metabolism of 4-hydroxy-2-nonenal (PMID 11018474)
- Acetylcysteine inhibits the reaction [4-hydroxy-2-nonenal results in increased expression of ATF4 protein] (PMID 24291486)
- Acetylcysteine inhibits the reaction [4-hydroxy-2-nonenal results in increased expression of ATF6 protein modified form] (PMID 24291486)
- 4-phenylbutylamine inhibits the reaction [4-hydroxy-2-nonenal results in increased expression of BBC3 mRNA] (PMID 24291486)
- Acetylcysteine inhibits the reaction [4-hydroxy-2-nonenal results in increased expression of BBC3 mRNA] (PMID 24291486)
- CREBBP protein inhibits the reaction [4-hydroxy-2-nonenal results in decreased expression of BDNF mRNA] (PMID 16337876)
- Acetylcysteine inhibits the reaction [4-hydroxy-2-nonenal results in increased activity of CASP3 protein] (PMID 20114059, 24291486)
- Acetylcysteine inhibits the reaction [4-hydroxy-2-nonenal results in increased expression of DDIT3 mRNA] (PMID 24291486)
- Acetylcysteine inhibits the reaction [4-hydroxy-2-nonenal results in increased phosphorylation of EIF2S1 protein] (PMID 24291486)
- 4-hydroxy-2-nonenal promotes the reaction [FOS protein binds to GGT1 promoter] (PMID 16195535)
- 4-hydroxy-2-nonenal promotes the reaction [FOSB protein binds to GGT1 promoter] (PMID 16195535)
- 4-hydroxy-2-nonenal promotes the reaction [FOSL1 protein binds to GGT1 promoter] (PMID 16195535)
- FOSL1 protein affects the reaction [4-hydroxy-2-nonenal results in increased activity of [JUN protein binds to JUND protein binds to JUNB protein]] (PMID 9890986)
- 4-hydroxy-2-nonenal promotes the reaction [FOSL2 protein binds to GGT1 promoter] (PMID 16195535)
- Acetylcysteine inhibits the reaction [4-hydroxy-2-nonenal results in increased expression of GADD45A mRNA] (PMID 24291486)
- NFE2L2 mutant form inhibits the reaction [4-hydroxy-2-nonenal results in increased expression of GCLC mRNA] (PMID 24291486)
- 2-(2-amino-3-methoxyphenyl)-4H-1-benzopyran-4-one inhibits the reaction [4-hydroxy-2-nonenal results in increased expression of GGT1 mRNA] (PMID 16195535)
- 4-hydroxy-2-nonenal promotes the reaction [JUNB protein binds to GGT1 promoter] (PMID 16195535)
- 4-hydroxy-2-nonenal promotes the reaction [JUN protein binds to GGT1 promoter] (PMID 16195535)
- 4-hydroxy-2-nonenal promotes the reaction [NFE2L1 protein binds to GGT1 promoter] (PMID 16195535)
- 4-hydroxy-2-nonenal promotes the reaction [NFE2L2 protein binds to GGT1 promoter] (PMID 16195535)
- SB 203580 inhibits the reaction [4-hydroxy-2-nonenal results in increased expression of GGT1 mRNA] (PMID 16195535)
- GSTA1 protein affects the metabolism of 4-hydroxy-2-nonenal analog (PMID 11256969)
- [GSTA1 protein binds to GSTA3 protein] which affects the metabolism of 4-hydroxy-2-nonenal analog (PMID 11256969)
- GSTA4 protein affects the metabolism of 4-hydroxy-2-nonenal (PMID 11488593, 12600725, 2619714)
- GSTA4 protein affects the metabolism of 4-hydroxy-2-nonenal analog (PMID 11256969)
- GSTM1 protein affects the metabolism of 4-hydroxy-2-nonenal analog (PMID 11256969)
- [GSTM1 protein binds to GSTM2 protein] which affects the metabolism of 4-hydroxy-2-nonenal analog (PMID 11256969)
- GSTM2 protein affects the metabolism of 4-hydroxy-2-nonenal analog (PMID 11256969)
- Glutathione inhibits the reaction [4-hydroxy-2-nonenal results in decreased expression of GSTP1 protein] (PMID 20570720)
- 4-phenylbutylamine inhibits the reaction [4-hydroxy-2-nonenal results in increased expression of HMOX1 mRNA] (PMID 24291486)
- Acetylcysteine inhibits the reaction [4-hydroxy-2-nonenal results in increased expression of HMOX1 mRNA] (PMID 24291486)
- Acetylcysteine inhibits the reaction [4-hydroxy-2-nonenal results in increased expression of HMOX1 protein] (PMID 24291486)
- NFE2L2 mutant form inhibits the reaction [4-hydroxy-2-nonenal results in increased expression of HMOX1 mRNA] (PMID 24291486)
- Acetylcysteine inhibits the reaction [4-hydroxy-2-nonenal results in increased expression of HSPA5 mRNA] (PMID 24291486)
- 4-hydroxy-2-nonenal results in increased activity of [JUN protein binds to JUND protein binds to JUNB protein] (PMID 9890986)
- 4-hydroxy-2-nonenal results in increased expression of and results in increased localization of JUN protein (PMID 16195535)
- 4-hydroxy-2-nonenal results in increased expression of and results in increased phosphorylation of JUN protein (PMID 9890986)
- Acetylcysteine inhibits the reaction [4-hydroxy-2-nonenal results in increased phosphorylation of JUN protein] (PMID 9890986)
- pyrazolanthrone inhibits the reaction [4-hydroxy-2-nonenal results in increased phosphorylation of JUN protein] (PMID 16337876)
- Quercetin inhibits the reaction [4-hydroxy-2-nonenal results in increased phosphorylation of JUN protein] (PMID 9890986)
- 1-((1-O-octadecyl-2-O-methylglycero)phospho)-3-deoxy-myo-inositol inhibits the reaction [4-hydroxy-2-nonenal results in increased expression of MMP2] (PMID 18805481)
- 2-(4-morpholinyl)-8-phenyl-4H-1-benzopyran-4-one inhibits the reaction [4-hydroxy-2-nonenal results in increased expression of MMP2] (PMID 18805481)
- 4-hydroxy-2-nonenal results in increased expression of and results in increased secretion of and results in increased activity of MMP2 protein (PMID 18805481)
- 4-hydroxy-2-nonenal results in increased expression of and results in increased localization of NFE2L1 protein (PMID 16195535)
- 4-hydroxy-2-nonenal results in increased expression of and results in increased localization of NFE2L2 protein (PMID 16195535)
- 4-hydroxy-2-nonenal results in decreased activity of [NFKB1 protein binds to NFKB1 protein] (PMID 11146106)
- 4-hydroxy-2-nonenal results in decreased activity of [RELA protein binds to NFKB1 protein] (PMID 11146106)
- Acetylcysteine inhibits the reaction [4-hydroxy-2-nonenal results in increased expression of PPP1R15A mRNA] (PMID 24291486)
- [PTGR1 protein co-treated with NADP] affects the reduction of 4-hydroxy-2-nonenal (PMID 11524419)
- PTGR1 protein results in decreased susceptibility to 4-hydroxy-2-nonenal (PMID 11524419)
- Resveratrol inhibits the reaction [4-hydroxy-2-nonenal binds to STK11 protein] (PMID 19289642)
- Resveratrol inhibits the reaction [4-hydroxy-2-nonenal results in decreased activity of STK11 protein] (PMID 19289642)
- Resveratrol inhibits the reaction [4-hydroxy-2-nonenal results in decreased expression of STK11 protein modified form] (PMID 19289642)
- 4-phenylbutylamine inhibits the reaction [4-hydroxy-2-nonenal results in increased expression of TRIB3 mRNA] (PMID 24291486)
- Acetylcysteine inhibits the reaction [4-hydroxy-2-nonenal results in increased expression of TRIB3 mRNA] (PMID 24291486)

Effects on cell and tissue processes:
- 4-hydroxy-2-nonenal results in increased cell death, in Hippocampus, Neurons, Cells, Cultured (PMID 12387358)
- 4-hydroxy-2-nonenal results in increased cell death, in Dentate Gyrus, Neurons, Cells, Cultured (PMID 15488314)
- 4-hydroxy-2-nonenal results in increased cell death, in PC12 Cells (PMID 24291486)
- Acetylcysteine inhibits the reaction [4-hydroxy-2-nonenal results in increased cell death], in PC12 Cells (PMID 24291486)
- Glutathione inhibits the reaction [4-hydroxy-2-nonenal results in increased cell death], in Dentate Gyrus, Neurons, Cells, Cultured (PMID 15488314)
- Nifedipine inhibits the reaction [4-hydroxy-2-nonenal results in increased cell death], in Dentate Gyrus, Neurons, Cells, Cultured (PMID 15488314)
- Ritonavir inhibits the reaction [4-hydroxy-2-nonenal results in increased cell death], in Hippocampus, Neurons, Cells, Cultured (PMID 12387358)
- 4-hydroxy-2-nonenal results in decreased cell population proliferation, in PC12 Cells (PMID 24291486)
- [[1,2-Dihydroxybenzene-3,5-Disulfonic Acid Disodium Salt co-treated with 9,10-Dimethyl-1,2-benzanthracene] results in increased detection of oxidative stress] which results in increased abundance of 4-hydroxy-2-nonenal, in Heart (PMID 39214269)
- 1,2-Dihydroxybenzene-3,5-Disulfonic Acid Disodium Salt inhibits the reaction [[9,10-Dimethyl-1,2-benzanthracene results in increased detection of oxidative stress] which results in increased abundance of 4-hydroxy-2-nonenal], in Mammary Glands, Animal (PMID 39214269)
- 1,2-Dihydroxybenzene-3,5-Disulfonic Acid Disodium Salt promotes the reaction [Doxorubicin inhibits the reaction [[9,10-Dimethyl-1,2-benzanthracene results in increased detection of oxidative stress] which results in increased abundance of 4-hydroxy-2-nonenal]], in Mammary Glands, Animal (PMID 39214269)
- 4-hydroxy-2-nonenal results in increased detection of oxidative stress, in Liver, Epithelial Cells, Cell Line (PMID 9890986)
- [9,10-Dimethyl-1,2-benzanthracene co-treated with 1,2-Dihydroxybenzene-3,5-Disulfonic Acid Disodium Salt] inhibits the reaction [[Doxorubicin results in increased detection of oxidative stress] which results in increased abundance of 4-hydroxy-2-nonenal], in Heart (PMID 39214269)
- [9,10-Dimethyl-1,2-benzanthracene results in increased detection of oxidative stress] which results in increased abundance of 4-hydroxy-2-nonenal, in Mammary Glands, Animal (PMID 39214269)
- [Aspirin results in increased detection of oxidative stress] which results in increased abundance of 4-hydroxy-2-nonenal, in Gastric Mucosa (PMID 32295429)
- Carvedilol inhibits the reaction [[Aspirin results in increased detection of oxidative stress] which results in increased abundance of 4-hydroxy-2-nonenal], in Gastric Mucosa (PMID 32295429)
- [Dietary Fats results in increased detection of oxidative stress] which results in increased abundance of 4-hydroxy-2-nonenal, in Heart (PMID 39265715)
- [[Doxorubicin co-treated with 9,10-Dimethyl-1,2-benzanthracene] results in increased detection of oxidative stress] which results in increased abundance of 4-hydroxy-2-nonenal, in Heart (PMID 39214269)
- Doxorubicin inhibits the reaction [[9,10-Dimethyl-1,2-benzanthracene results in increased detection of oxidative stress] which results in increased abundance of 4-hydroxy-2-nonenal], in Mammary Glands, Animal (PMID 39214269)
- [Doxorubicin results in increased detection of oxidative stress] which results in increased abundance of 4-hydroxy-2-nonenal, in Testis (PMID 34933056)
- [Doxorubicin results in increased detection of oxidative stress] which results in increased abundance of 4-hydroxy-2-nonenal, in Heart (PMID 39214269)
- Finasteride inhibits the reaction [[Dietary Fats results in increased detection of oxidative stress] which results in increased abundance of 4-hydroxy-2-nonenal], in Heart (PMID 39265715)
- Finasteride inhibits the reaction [[Galactose results in increased detection of oxidative stress] which results in increased abundance of 4-hydroxy-2-nonenal], in Heart (PMID 39265715)
- [Galactose results in increased detection of oxidative stress] which results in increased abundance of 4-hydroxy-2-nonenal, in Heart (PMID 39265715)
- hesperetin inhibits the reaction [[Doxorubicin results in increased detection of oxidative stress] which results in increased abundance of 4-hydroxy-2-nonenal], in Testis (PMID 34933056)
- 4-hydroxy-2-nonenal results in decreased glutathione biosynthetic process, in Liver, Epithelial Cells, Cell Line (PMID 9890986)
- [Atorvastatin co-treated with dapagliflozin] inhibits the reaction [[[Fructose co-treated with Dietary Fats] affects lipid catabolic process] which results in increased abundance of 4-hydroxy-2-nonenal], in Kidney (PMID 32259528)
- [Bromine affects lipid catabolic process] which results in increased abundance of 4-hydroxy-2-nonenal, in Heart (PMID 32979061)
- dapagliflozin inhibits the reaction [[[Fructose co-treated with Dietary Fats] affects lipid catabolic process] which results in increased abundance of 4-hydroxy-2-nonenal], in Kidney (PMID 32259528)
- [Ethanol results in increased lipid catabolic process] which results in increased abundance of 4-hydroxy-2-nonenal, in Hippocampus (PMID 25029343)
- [Ethanol results in increased lipid catabolic process] which results in increased abundance of 4-hydroxy-2-nonenal, in Entorhinal Cortex (PMID 25029343)
- [[Fructose co-treated with Dietary Fats] affects lipid catabolic process] which results in increased abundance of 4-hydroxy-2-nonenal, in Kidney (PMID 32259528)
- [Trichloroethylene affects lipid catabolic process] which results in increased abundance of 4-hydroxy-2-nonenal, in Substantia Nigra, Dopaminergic Neurons (PMID 33636387)
- [[Air Pollutants results in increased abundance of Particulate Matter] which results in increased lipid oxidation] which results in increased abundance of 4-hydroxy-2-nonenal, in Bronchi, Epithelium (PMID 37832483)
- celastrol inhibits the reaction [[Doxorubicin results in increased lipid oxidation] which results in increased abundance of 4-hydroxy-2-nonenal], in Heart (PMID 30588110)
- [Dietary Fats results in increased lipid oxidation] which results in increased abundance of 4-hydroxy-2-nonenal, in Liver (PMID 30643537)
- [Doxorubicin results in increased lipid oxidation] which results in increased abundance of 4-hydroxy-2-nonenal, in Heart (PMID 30588110)
- [Endosulfan results in increased lipid oxidation] which results in increased abundance of 4-hydroxy-2-nonenal, in Neocortex (PMID 27092634)
- [Endosulfan results in increased lipid oxidation] which results in increased abundance of 4-hydroxy-2-nonenal, in Hippocampus (PMID 27092634)
- liquiritigenin inhibits the reaction [[Monocrotaline results in increased lipid oxidation] which results in increased abundance of 4-hydroxy-2-nonenal], in Liver (PMID 29908794)
- liquiritin inhibits the reaction [[Monocrotaline results in increased lipid oxidation] which results in increased abundance of 4-hydroxy-2-nonenal], in Liver (PMID 29908794)
- [Monocrotaline results in increased lipid oxidation] which results in increased abundance of 4-hydroxy-2-nonenal, in Liver (PMID 29908794)
- [nonylphenol results in increased lipid oxidation] which results in increased abundance of 4-hydroxy-2-nonenal, in Hippocampus (PMID 30481583)
- N-(oxo-5,6-dihydrophenanthridin-2-yl)-N,N-dimethylacetamide hydrochloride inhibits the reaction [[Oxygen deficiency results in increased lipid oxidation] which results in increased abundance of 4-hydroxy-2-nonenal], in Myoblasts, Cardiac, Cell Line (PMID 17131054)
- N-(oxo-5,6-dihydrophenanthridin-2-yl)-N,N-dimethylacetamide hydrochloride inhibits the reaction [[Potassium Dichromate results in increased lipid oxidation] which results in increased abundance of 4-hydroxy-2-nonenal], in Kidney (PMID 18331393)
- [Oxygen deficiency results in increased lipid oxidation] which results in increased abundance of 4-hydroxy-2-nonenal, in Myoblasts, Cardiac, Cell Line (PMID 17131054)
- Plant Extracts inhibits the reaction [[Dietary Fats results in increased lipid oxidation] which results in increased abundance of 4-hydroxy-2-nonenal], in Liver (PMID 30643537)
- [Potassium Dichromate results in increased lipid oxidation] which results in increased abundance of 4-hydroxy-2-nonenal, in Kidney (PMID 18331393)
- [Potassium Dichromate results in increased lipid oxidation] which results in increased abundance of 4-hydroxy-2-nonenal, in Testis (PMID 36416502)
- [Resveratrol results in decreased lipid oxidation] which results in decreased abundance of 4-hydroxy-2-nonenal, in Kidney, Mitochondria (PMID 25895148)
- [[Resveratrol results in decreased lipid oxidation] which results in decreased abundance of 4-hydroxy-2-nonenal] which results in decreased protein alkylation, in Kidney, Mitochondria (PMID 25895148)
- sulforaphane inhibits the reaction [[[sodium arsenite results in increased abundance of Arsenic] which results in increased lipid oxidation] which results in increased abundance of 4-hydroxy-2-nonenal], in Heart (PMID 37906532)
- [Doxorubicin results in increased membrane lipid catabolic process] which results in increased abundance of 4-hydroxy-2-nonenal, in Liver (PMID 26825964)
- [Doxorubicin results in increased membrane lipid catabolic process] which results in increased abundance of 4-hydroxy-2-nonenal, in Kidney (PMID 26825964)
- [manganese(III)-tetrakis(4-benzoic acid)porphyrin results in decreased membrane lipid catabolic process] which results in decreased abundance of 4-hydroxy-2-nonenal, in Spinal Cord, Neurons (PMID 17184187, 23452429)
- sesamin inhibits the reaction [[Doxorubicin results in increased membrane lipid catabolic process] which results in increased abundance of 4-hydroxy-2-nonenal], in Liver (PMID 26825964)
- sesamin inhibits the reaction [[Doxorubicin results in increased membrane lipid catabolic process] which results in increased abundance of 4-hydroxy-2-nonenal], in Kidney (PMID 26825964)
- 4-hydroxy-2-nonenal results in increased negative regulation of mitotic cell cycle, in PC12 Cells (PMID 24291486)
- 4-hydroxy-2-nonenal results in increased peptidyl-tyrosine phosphorylation, in Liver, Epithelial Cells, Cell Line (PMID 9890986)
- [Acetylcysteine co-treated with Atorvastatin] inhibits the reaction [[sodium arsenite results in increased abundance of 4-hydroxy-2-nonenal] which results in increased protein alkylation], in Erythrocytes (PMID 20946910)
- Acetylcysteine inhibits the reaction [[sodium arsenite results in increased abundance of 4-hydroxy-2-nonenal] which results in increased protein alkylation], in Erythrocytes (PMID 20946910)
- [sodium arsenite results in increased abundance of 4-hydroxy-2-nonenal] which results in increased protein alkylation, in Erythrocytes (PMID 20946910)
- 4-hydroxy-2-nonenal affects protein catabolic process, in Liver, Epithelial Cells, Cell Line (PMID 7836468)
- epigallocatechin gallate inhibits the reaction [[Ethanol results in increased protein modification process] which results in increased abundance of 4-hydroxy-2-nonenal], in Liver (PMID 20020850)
- [Ethanol results in increased protein modification process] which results in increased abundance of 4-hydroxy-2-nonenal, in Liver (PMID 20020850)
- Genistein inhibits the reaction [[Paraquat results in increased protein modification process] promotes the reaction [4-hydroxy-2-nonenal binds to Amino Acids]], in Liver (PMID 34214573)
- Paraquat promotes the reaction [[Zinc results in increased protein modification process] which results in increased abundance of 4-hydroxy-2-nonenal], in Neostriatum (PMID 32060784)
- [Paraquat results in increased protein modification process] promotes the reaction [4-hydroxy-2-nonenal binds to Amino Acids], in Liver (PMID 34214573)
- [Paraquat results in increased protein modification process] which results in increased abundance of 4-hydroxy-2-nonenal, in Neostriatum (PMID 32060784)
- Zinc promotes the reaction [[Paraquat results in increased protein modification process] which results in increased abundance of 4-hydroxy-2-nonenal], in Neostriatum (PMID 32060784)
- [Zinc results in increased protein modification process] which results in increased abundance of 4-hydroxy-2-nonenal, in Neostriatum (PMID 32060784)
- 1,2-Dihydroxybenzene-3,5-Disulfonic Acid Disodium Salt inhibits the reaction [4-hydroxy-2-nonenal results in increased reactive oxygen species metabolic process], in PC12 Cells (PMID 24291486)
- 4-hydroxy-2-nonenal results in increased reactive oxygen species metabolic process, in PC12 Cells (PMID 24291486)
- Acetylcysteine inhibits the reaction [4-hydroxy-2-nonenal results in increased reactive oxygen species metabolic process], in PC12 Cells (PMID 24291486)
- 4-hydroxy-2-nonenal results in increased response to oxidative stress, in Hippocampus, Neurons, Cells, Cultured (PMID 12387358)
